Summary of consequences on signal transduction and brain architecture of conditional Pten or Pdk1 deletion, alone or in combination
Striking the balance between PTEN and PDK1: it all depends on the cell context. Akio Iwanami, et al. Genes Dev. 2009 Aug 1;23(15):1699-1704. PMC2720262, F1

Summary of consequences on signal transduction and brain architecture of conditional Pten or Pdk1 deletion, alone or in combination. (A) Under normal levels of PI3K/Akt/mTOR pathway activation, PTEN and PDK1 activities are in balance. (B) Conditional deletion of Pten with nearly complete activity in the hippocampus “hp-cre” results in hyperactivation of Akt/mTOR signaling with macrocephaly, increased neuronal cell size, and cerebellar neuronal migration defect. (C) Conditional deletion of PDK1 suppresses Akt/mTOR signaling and causes microcephaly. Up-regulation of PI3K via derepression of mTORC1 is detected in glia but not in neurons. (D) Pdk1 deletion rescues Pten deletion-mediated macrocephaly and prevents Pten deletion-mediated increase in neuronal cell size. However, Pdk1 deletion cannot rescue the effect on abnormal neuronal migration.

Automatic matches of the figure's words to Homo sapiens gene names (unchecked): MTOR, MICE, PTEN, PDK1, RHEB, TSC2, TSC1, GSK3B, EIF4E, RS1, GSK3A
